# DNA 3'-5' helicase
EC 5.6.2.4
Class: Isomerases > Isomerases altering macromolecular conformation > Enzymes altering nucleic acid conformation
Systematic name: DNA 3'-5' helicase (ATP-hydrolysing)
Also called: uvrD (gene name); rep (gene name); RECQ (gene name); MER3 (gene name); Holliday junction DNA helicase

## Reaction
  Couples ATP hydrolysis with the unwinding of duplex DNA by translocating in the 3'-5' direction.

## Comment
  Helicases are motor proteins that can transiently catalyse the unwinding of energetically stable duplex DNA or RNA molecules by using ATP hydrolysis as the source of energy (although other nucleoside triphosphates can replace ATP in some cases). DNA helicases unwind duplex DNA and are involved in replication, repair, recombination, transcription, pre-rRNA processing, and translation initiation. Mechanistically, DNA helicases are divided into those that can translocate in the 3'-5' direction and those that translocate in the 5'-3' direction with respect to the strand on which they initially bind. This entry describes a number of DNA helicases that translocate in the 3'-5' direction. Many of the enzymes require a 3' single-stranded DNA tail. The Rep protein is a component of the bacterial replisome, providing a replication fork-specific motor. The UvrD enzyme, found in Gram-negative bacteria, is involved in maintenance of chromosomal integrity. The RecQ proteins are a family of eukaryotic helicases that are involved in DNA replication, transcription and repair. The Mer3 helicase, found in fungi and plants, is required for crossover formation during meiosis. cf. EC 5.6.2.3, DNA 5'-3' helicase.

## Orthologs
  POLQ-like helicase (HELQ, K19178): human HELQ
  ATP-dependent DNA helicase RecG (recG, K03655): Arabidopsis AT2G01440; E. coli recG
  ATP-dependent DNA helicase Q1 (RECQL, K10899): human RECQL; Arabidopsis RECQL2, RECQI1
  ATP-dependent DNA helicase RecQ (recQ, K03654): E. coli recQ
  ATP-dependent DNA helicase (helS, K03726)
  RuvB-like protein 1 (RUVBL1, RVB1, K04499): human RUVBL1; budding yeast RVB1; Arabidopsis RIN1
  ATP-dependent helicase/nuclease subunit A (addA, K16898)
  Straboviridae ATP-dependent DNA helicase UvsW (uvsW, K18959)
  DNA helicase MCM9 (MCM9, K10738): human MCM9; Arabidopsis MCM9
  ATP-dependent DNA helicase UvrD/PcrA/SRS2 (uvrD, pcrA, K03657): budding yeast SRS2; E. coli uvrD
  DNA helicase MCM8 (MCM8, K10737): human MCM8; Arabidopsis MCM8
  neuron navigator 2 (NAV2, K19483): human NAV2
  ATP-dependent RNA/DNA helicase DHX9 (DHX9, K13184): human DHX9
  werner syndrome ATP-dependent helicase (WRN, RECQL2, K10900): human WRN; Arabidopsis RECQSIM
  ATP-dependent DNA helicase Rep (rep, K03656): E. coli rep
  ATP-dependent DNA helicase Q4 (RECQL4, K10730): human RECQL4; Arabidopsis AT1G27880
  ATP-dependent DNA helicase Q5 (RECQL5, K10902): human RECQL5
  ATP-dependent DNA helicase HFM1/MER3 (HFM1, MER3, K15271): human HFM1; budding yeast HFM1; Arabidopsis RCK
  primosomal protein N' (replication factor Y) (superfamily II helicase) (priA, K04066): E. coli priA
  DNA excision repair protein ERCC-3 (ERCC3, XPB, K10843): human ERCC3; budding yeast SSL2; Arabidopsis XPB2, XPB1
  ATP-dependent DNA helicase MPH1 (MPH1, K14635): budding yeast MPH1
  F-box DNA helicase 1 (FBH1, FBXO18, K10300): human FBH1
  bloom syndrome protein (BLM, RECQL3, K10901): human BLM; budding yeast SGS1; Arabidopsis RECQ4A, RECQ4B, RecQl3
  ATP-dependent helicase/nuclease subunit B (addB, K16899)
  ATP-dependent DNA helicase HMI1, mitochondrial (HMI1, K19781): budding yeast HMI1
  DNA helicase IV (helD, K03658): E. coli helD
  activating signal cointegrator complex subunit 3 (ASCC3, K18663): human ASCC3; Arabidopsis AT5G61140
  ATP-dependent helicase Lhr and Lhr-like helicase (lhr, K03724): E. coli lhr
  Poxviridae transcript termination protein (A18R, K21519)
  CRISPR-associated endonuclease/helicase Cas3 (cas3, K07012): E. coli cas3
  transcription-repair coupling factor (superfamily II helicase) (mfd, K03723): E. coli mfd
  holliday junction DNA helicase RuvB (ruvB, K03551): E. coli ruvB

## History
  EC 5.6.2.4 created 2009 as EC 3.6.4.12, part transferred 2021 to EC 5.6.2.4

## References
  Takahashi S et al. The rep mutation. VI. Purification and properties of the Escherichia coli rep protein, DNA helicase III. Can J Biochem 57:855-66 (1979) PMID:383240
  Nakagawa T et al. The MER3 helicase involved in meiotic crossing over is stimulated by single-stranded DNA-binding proteins and unwinds DNA in the 3' to 5' direction. J Biol Chem 276:31487-93 (2001) PMID:11376001
  Ozsoy AZ et al. Biochemical characterization of the small isoform of Drosophila melanogaster RECQ5 helicase. Nucleic Acids Res 29:2986-93 (2001) PMID:11452023
  Curti E et al. Characterization of the helicase activity and substrate specificity of Mycobacterium tuberculosis UvrD. J Bacteriol 189:1542-55 (2007) PMID:17158674
